FILS syndrome
KEGG disease H02370
Category: Congenital malformation

FILS syndrome is a rare autosomal recessive disorder characterized by facial dysmorphism, immunodeficiency, livedo, and short stature. It has been reported that mutations in POLE cause FILS syndrome. POLE encodes the catalytic subunit of DNA polymerase epsilon.

[Genes]
* POLE (DNA polymerase epsilon, catalytic subunit)

[Pathways]
* DNA replication (hsa03030)
* Base excision repair (hsa03410)

[Networks]
* Base excision repair (nt06504)
* DNA replication (nt06509)

[Parent group]
* Immunodeficiency associated with DNA repair defects
* Disorders of adaptive immunity
* Primary immunodeficiency disease

[Classification]
* Human diseases in ICD-11 classification > 20 Developmental anomalies > Multiple developmental anomalies or syndromes > LD2F  Syndromes with multiple structural anomalies, without predominant body system involvement
* Pathway-based classification of diseases > Replication and repair > nt06509  DNA replication
* Pathway-based classification of diseases > Replication and repair > nt06504  Base excision repair

[Cross-references]
* ICD-11: LD2F.1Y
* OMIM: 615139

[References]
* Pachlopnik Schmid J et al. Polymerase epsilon1 mutation in a human syndrome with facial dysmorphism, immunodeficiency, livedo, and short stature ("FILS syndrome"). J Exp Med 209:2323-30 (2012) doi:10.1084/jem.20121303
* Thiffault I et al. A patient with polymerase E1 deficiency (POLE1): clinical features and overlap with DNA breakage/instability syndromes. BMC Med Genet 16:31 (2015) doi:10.1186/s12881-015-0177-y
